CRKL: pathway-derived functional interactions
Reactome functional interaction network. Organism: Homo sapiens.

CRKL acts on [activation, catalysis] RAC1, RAP1A, RAP1B.
CRKL acts on [activation, same complex, shared input] MAP4K1, RAPGEF1.
CRKL acts on [activation] CDK4, MAP3K1, MAP3K7, PIK3CA, PIK3R1.
CRKL acts on [catalysis] HRAS, KRAS, NRAS, RAP2A, RAP2B, RAP2C.
CRKL acts on and is acted on by [activation] BCR/ABL FUSION.
CRKL is acted on by [activation, same complex, shared input] BCAR1, EPO, EPOR, GAB1, JAK2.
CRKL is acted on by [activation] ACTN1, ACTN3, CAPN1, DKFZP666O0110, IGF1, IGF1R, IL2, IL2RB, IL2RG, IRS1, ITGB1, LRP8, RAB4A, RELN, VCL, VLDLR.
CRKL is acted on by [expression control] CTCF, E2F4, EP300, FOSL1, GATA2, HDAC2, JUN, MYC, RAD21, SETDB1, SMARCA4, SRF, STAT1, TAF1, YY1, ZBTB33.
CRKL is functionally linked, without direction, to [same complex, shared input] ARF6, CBL, DAB1, DBNL, ELMO1, FRS2, FRS3, GAB2, GGA3, GRAP2, GRB2, HGF, IRS2, LAT, LCP2, LYN, MET, NGF, NTRK1, PDGFA, PDGFB, PDGFRA, PDGFRB, SHC1, SOS1, VAV1.
CRKL is functionally linked, without direction, to [same reaction] SOCS1.
CRKL is inhibited by (-) [inhibition, same complex, shared input] PTPN11.
CRKL is inhibited by (-) [inhibition] SOCS3.